β-D-glucuronide and D-glucuronate degradation

Source: MetaCyc pathway diagram

Identifier: PWY-7247

Processes:
1. a β-D-glucuronoside + H2O => an alcohol + D-glucopyranuronate
   catalysed by: UidA
2. D-glucopyranuronate => aldehydo-D-glucuronate
3. aldehydo-D-glucuronate <=> D-fructuronate
   catalysed by: UxaC; UxaC (needs or is activated by Zn2+) (inhibited by cys, Cu2+, EDTA, NaCN, 2-mercaptoethanol, p-chloromercuribenzoate, o-phenanthroline, Zn2+)
